Structural insights into NDH-1 mediated cyclic electron transfer
Structural insights into NDH-1 mediated cyclic electron transfer. Chunli Zhang, et al. Nat Commun. 2020;11:888. PMC7021789, Fig. 6

The color scheme is as follows: NdhV, deep blue; NdhS, yellow; NdhO, marine; the rest of NDH-1L and NDH-1MS, gray; Fd, teal; and PSI, green. The electron transfer pathway [2Fe-2S]-N6a-N6b-N2-PQ and the reduction of PQ to PQH2 are denoted by sky-blue and orange arrows, respectively. The high-light intensity increases the level of photoreduced Fd from PSI (orange arrow between PSI to Fd) and the level of Fd bound to the NDH-1 complex (black arrow between Fd and NDH-1L or NDH-1MS). Positive regulation of NDH-CET by NdhV is indicated by a green arrow.

Automatic matches of the figure's words to Homo sapiens gene names (unchecked): TNFSF14
